MNXR191905: reaction in the MetaNetX namespace

Reaction: L-dehydroascorbate (MNXM1108063) + Dopaxanthin (MNXM737501) + H2O (WATER) = L-ascorbate (MNXM727871) + O2 (MNXM735438) + Portulacaxanthin II (MNXM739078)
Mass and charge balanced.
EC numbers: 1.14.17

The same reaction in each source database:
- MetaCyc RXN-8488: portulacaxanthin II + dioxygen + L-ascorbate => dopaxanthin + H2O + dehydroascorbate
